Targeting Cadherin-17 Inactivates Ras/Raf/MEK/ERK Signaling and Inhibits Cell Proliferation in Gastric Cancer
Targeting Cadherin-17 Inactivates Ras/Raf/MEK/ERK Signaling and Inhibits Cell Proliferation in Gastric Cancer. Zhaohu Lin, et al. PLoS One. 2014;9(1):e85296. PMC3896370, Figure 6

This schematic diagram demonstrates the inducing effect of CDH17 on Ras/Raf/MEK/ERK signaling pathway and illustrates the hypothetic involvement of integrins in GC. CDH17 indirectly affects integrins to stabilize their structure and activity. The up-regulation of cadherin-integrin signaling activates the Ras/Raf/MEK/ERK pathway. The activation of ERK regulates various nuclear and cytoplasmic substrates, including p53 and p21, which involve in diverse cellular responses, such as cell proliferation, migration, adhesion, colony formation, cell-cycle and apoptosis.
